# Swr1 chromatin remodelling complex
Organism: Saccharomyces cerevisiae S288C
Complex Portal accession: CPX-2122
Also called: Swr1 complex

ATP-dependent chromatin-remodeling complex. SWR1 replaces the canonical H2A/H2B dimer at nucleosomes flanking histone-depleted regions, such as promoters, with a variant histone H2A.Z/H2B dimer. H2A.Z has been shown to affect the stability of its host nucleosome, higher-order chromatin folding, and recruitment of transcriptional factors.

Properties: SWR1 contains a single heterohexameric Rvb1/Rvb2 ring that, together with the catalytic subunit Swr1, brackets two independently assembled multisubunit modules. The N-terminal half of the Swr1 polypeptide contains the helicase-SANT-associated (HSA) domain and recruits the Bdf1-Arp4-Act1-Swc4-Yaf9-Swc7 module, probably involved in the targeting and binding of SWR1 to hyper-acetylated nucleosomes. The core ATPase domain resides in the C-terminal half of Swr1 and binds Swc3-Swc2(vps72)-Arp6-Swc6(vps71) which binds the H2A.Z/H2B dimer, which is to be incorporated into the nucleosome.

Gene Ontology: Swr1 complex (GO:0000812); ATP binding (GO:0005524); chromatin (GO:0000785); regulation of transcription, DNA-templated (GO:0006355); ATP-dependent chromatin remodeler activity (GO:0140658); nucleosome binding (GO:0031491)

Components:
SWC3 (SWR1-complex protein 3, UniProt P31376)
BDF1 (Bromodomain-containing factor 1, UniProt P35817)
SWC5 (SWR1-complex protein 5, UniProt P38326)
SWC4 (SWR1-complex protein 4, UniProt P53201)
YAF9 (Protein AF-9 homolog, UniProt P53930)
ACT1 (Actin, UniProt P60010)
ARP4 (Actin-related protein 4, UniProt P80428)
VPS72 (Vacuolar protein sorting-associated protein 72, UniProt Q03388)
VPS71 (Vacuolar protein sorting-associated protein 71, UniProt Q03433)
RVB1 (RuvB-like protein 1, UniProt Q03940)
SWR1 (Chromatin remodeling protein SWR1, UniProt Q05471)
SWC7 (SWR1-complex protein 7, UniProt Q06707)
RVB2 (RuvB-like protein 2, UniProt Q12464)
ARP6 (Actin-like protein ARP6, UniProt Q12509)

EC: 3.6.4.12
Rhea reactions: RHEA:13065
EMDB maps: EMD-5626, EMD-3607
Evidence: physical interaction evidence used in manual assertion (ECO:0000353); intact:EBI-8789605
References: PMID 17316710, PMID 24034246